Kinetic measurements of one enzymatic reaction
Homo sapiens: IkappaB kinase (EC 2.7.11.10), CHUK (O15111). Source: A selective IKK-2 inhibitor blocks NF-kappa B-dependent gene expression in interleukin-1 beta-stimulated synovial fibroblasts (PMID 12813046).
  forward direction; tissue rheumatoid arthritis synovial fibroblast; recombinant; pH 7.6, 25 °C; concentration(unknown compound) 0.002 mg/ml, Km(IkB-beta) 5e-07 ± 1e-07 M, kcat/Km(IkB-beta) 1.333e+04 M^-1 s^-1, kcat 0.006667 ± 0.0004444 s^-1
Homo sapiens: IkappaB kinase (EC 2.7.11.10), IKBKE (Q14164). Source: A selective IKK-2 inhibitor blocks NF-kappa B-dependent gene expression in interleukin-1 beta-stimulated synovial fibroblasts (PMID 12813046).
  forward direction; tissue rheumatoid arthritis synovial fibroblast; recombinant; pH 7.6, 25 °C; Km(IkB-beta) 6e-06 ± 8e-07 M, kcat/Km(IkB-beta) 9.222e+04 M^-1 s^-1, concentration(unknown compound) 0.002 mg/ml, kcat 0.5781 ± 0.04889 s^-1
Homo sapiens: IkappaB kinase (EC 2.7.11.10), IKBKE (Q14164), NFKBIB (Q15653). Source: A selective IKK-2 inhibitor blocks NF-kappa B-dependent gene expression in interleukin-1 beta-stimulated synovial fibroblasts (PMID 12813046).
  forward direction; tissue rheumatoid arthritis synovial fibroblast; recombinant; pH 7.6, 25 °C; concentration(unknown compound) 0.002 mg/ml, kcat 0.5714 ± 0.1653 s^-1, Km(IkB-beta) 9e-06 ± 4e-06 M, kcat/Km(IkB-beta) 6.194e+04 M^-1 s^-1
Homo sapiens: IkappaB kinase (EC 2.7.11.10), NFKBIB (Q15653), CHUK (O15111). Source: A selective IKK-2 inhibitor blocks NF-kappa B-dependent gene expression in interleukin-1 beta-stimulated synovial fibroblasts (PMID 12813046).
  forward direction; tissue rheumatoid arthritis synovial fibroblast; recombinant; pH 7.6, 25 °C; concentration(unknown compound) 0.002 mg/ml, kcat 0.008611 ± 0.00025 s^-1, kcat/Km(IkB-beta) 1.056e+04 M^-1 s^-1, Km(IkB-beta) 8e-07 ± 2e-07 M

Reaction: ATP + IkB-beta <-> ADP + IkB-beta phosphorylated (SABIO-RK)
MetaNetX Reaction: MNXR131881